Benzthiazide Action Pathway (SMP0126366, PW127961)

Organism: Homo sapiens
Category: Metabolite Pathway / Drug Action

Proteins
Aquaporin-2 (AQP2, P41181); Transient receptor potential cation channel subfamily V member 5 (TRPV5, Q9NQA5); ATP-binding cassette sub-family C member 8 (ABCC8, Q09428); ATP-sensitive inward rectifier potassium channel 8 (KCNJ8, Q15842); ATP-sensitive inward rectifier potassium channel 11 (KCNJ11, Q14654); ATP-binding cassette sub-family C member 9 (ABCC9, O60706); Sodium/calcium exchanger 3 (SLC8A3, P57103); Chloride channel protein ClC-Ka (CLCNKA, P51800); Sodium/potassium-transporting ATPase subunit alpha-1 (ATP1A1, P05023); Sodium/potassium-transporting ATPase subunit alpha-2 (ATP1A2, P50993); Sodium/potassium-transporting ATPase subunit alpha-3 (ATP1A3, P13637); Sodium/potassium-transporting ATPase subunit alpha-4 (ATP1A4, Q13733); Sodium/potassium-transporting ATPase subunit beta-1 (ATP1B1, P05026); Sodium/potassium-transporting ATPase subunit beta-2 (ATP1B2, P14415); Sodium/potassium-transporting ATPase subunit beta-3 (ATP1B3, P54709); Sodium/potassium-transporting ATPase subunit gamma (FXYD2, P54710); Multidrug resistance-associated protein 4 (ABCC4, O15439); Solute carrier family 22 member 6 (SLC22A6, Q4U2R8); ATPase, (Na+)/K+ transporting, beta 4 polypeptide; Transporter

Genes in the diagram
SLC12A3

Compounds and other labels in the diagram
Benzthiazide; Calcium; Chloride ion; Potassium; Sodium; Water

Summary
Benzthiazide is a diuretic that acts by promoting water loss from the body. This drug is used in the treatment of hypertension and edema. They act on the kidneys by inhibiting the sodium-chloride reabsorption (via the Na+/Cl- cotransporter) from its early distal tubules. This inhibition of the cotransporter results in the increased excretion of sodium, chloride, and, in consequence, water. At the same time, it inhibits sodium transport across the renal tubular epithelium (by binding the Na+/Cl- cotransporter). In consequence, this will increase potassium excretion via the sodium-potassium exchange mechanism. The exact name of the inhibited transporter is the solute carrier family 12 member 3. The antihypertensive function of the drug is not well defined, but it is thought to act by the drug inhibition on the carbonic anhydrase or on the large-conductance calcium-activated potassium (kCa) channel, in the smooth muscles. An overdose of benzthiazide would result in symptoms like nausea, vomiting, drowsiness, and urinary problems. This drug is administered as an oral tablet.

References
PMID 29126136, PMID 31285285, PMID 12538756, PMID 13760527, PMID 17139284, PMID 19119014, PMID 9048343, PMID 15509592, PMID 16120822, PMID 18768590, PMID 10945469, PMID 11549322, PMID 21671119, PMID 16554811, PMID 7716548, PMID 8595887, PMID 9573340, PMID 20558321